Quercetin
Ovis aries, Comparative Toxicogenomics Database, MeSH D011794

Quercetin results in decreased activity of protein:
- PTGS1, PTGS2 (PMID 16552572)

Effects on cell and tissue processes:
- Quercetin results in decreased cellular response to hypoxia, in Pulmonary Veins, Myocytes, Smooth Muscle, Cells, Cultured (PMID 17616649)
- Quercetin inhibits the reaction [Oxygen deficiency inhibits the reaction [8-bromocyclic GMP inhibits the reaction [EDN1 protein results in increased vasoconstriction]]], in Pulmonary Veins (PMID 17616649)
